Early-Phase Drive to the Precursor Pool: Chloroviruses Dive into the Deep End of Nucleotide Metabolism
Early-Phase Drive to the Precursor Pool: Chloroviruses Dive into the Deep End of Nucleotide Metabolism. David D. Dunigan, et al. Viruses. 2023 Apr;15(4):911. PMC10142491, F2

KEGG pathway of the pyrimidine metabolism annotated with C. variabilis NC64A and PBCV-1 genes and comprehensive “roadway” predictions. C. variabilis NC64A genes are colored green, and PBCV-1 genes are red. This figure summarizes the virus-mediated metabolic fluxes where viral genes either (i) complement the pathway by providing a function not identified in the host genome, and we refer to this as a “roadway by-pass” (indicated by a blue arrow); or (ii) augment the pathway by providing a function that is present in the host genome, and we refer to this as a “roadway passing lane” (indicated by a yellow arrow). Metabolite-directed flux rates of virus-encoded enzymes are sensitive to either positive feedback regulators (indicated by a red solid line with a plus sign “+”) or negative feedback regulators (indicated by a red dashed line with a minus sign “−”).
